source_original (SBML model, repository sybila/biodivine-boolean-models)

Organism: Homo sapiens


Species
- Complex 1_complex: symbol csa20; levels 0-1; GO:0045271
- mtDNA encoded OXPHOS units_complex_mitochondrial matrix: symbol csa60; levels 0-1
- OXPHOS factors_complex: symbol csa44; levels 0-1
- complex 2_complex_mitochondrial matrix: symbol csa24; levels 0-1; GO:0045273
- complex 3_complex: symbol csa34; levels 0-1; GO:0045275
- complex 2_complex_mitochondrial matrix: symbol csa84; levels 0-1; GO:0045273
- ATP Synthase_complex: symbol csa47; levels 0-1; GO:0005753
- mtDNA encoded OXPHOS units_complex_mitochondrial matrix: symbol csa98; levels 0-1; fixed
- complex 4_complex: symbol csa35; levels 0-1; GO:0045277
- paraquat dication_complex: symbol csa50; levels 0-1
- MT tRNAs_complex: symbol csa55; levels 0-1
- Mt-dNTP pool_complex: symbol csa52; levels 0-1; fixed
- Mt-tRNA synthetase_complex: symbol csa53; levels 0-1; fixed
- Mt translation_complex: symbol csa58; levels 0-1; fixed
- Mt-DNA repair_complex: symbol csa54; levels 0-1; fixed
- Mt replication_complex: symbol csa57; levels 0-1; fixed; GO:0006264
- Nsp8-affected Mt ribosomal proteins_complex: symbol csa90; levels 0-1
- MT transcription_complex: symbol csa56; levels 0-1; fixed
- mtDNA encoded OXPHOS units_complex_mitochondrial matrix: symbol csa103; levels 0-1; fixed
- Mt ribosomal proteins_complex: symbol csa51; levels 0-1; fixed
- TOM complex_complex: symbol csa92; levels 0-1; fixed; GO:0005742
- TIM22 complex_complex: symbol csa93; levels 0-1; GO:0042721
- TIM23 complex_complex: symbol csa94; levels 0-1; fixed; GO:0005744
- TIM9-TIM10 complex_complex: symbol csa95; levels 0-1; GO:0042719
- PRDX_complex: symbol csa97; levels 0-1; fixed
- NADH_simple_molecule: symbol sa2; levels 0-1; fixed; CHEBI:16908
- NAD+_simple_molecule: symbol sa3; levels 0-1; CHEBI:15846
- Q_simple_molecule_mitochondrial matrix: symbol sa6; levels 0-1; CHEBI:16389
- Cyt C_mitochondrial matrix: symbol sa13; levels 0-1; fixed; UniProt P99999 CYCS
- H+_ion_mitochondrion: symbol sa18; levels 0-1; CHEBI:29235
- H+_ion_mitochondrial matrix: symbol sa19; levels 0-1; CHEBI:29235
- O^_2-_endsuper__simple_molecule: symbol sa23; levels 0-1; CHEBI:29356
- O_2__simple_molecule: symbol sa24; levels 0-1; CHEBI:15379
- ADP_simple_molecule: symbol sa30; levels 0-1; fixed; CHEBI:16761
- Pi_simple_molecule: symbol sa32; levels 0-1; fixed; CHEBI:18367
- ATP_simple_molecule: symbol sa33; levels 0-1; CHEBI:15422
- SIRT3: symbol sa205; levels 0-1; fixed; UniProt Q9NTG7 SIRT3
- Q_simple_molecule_mitochondrial matrix: symbol sa219; levels 0-1; fixed; CHEBI:16389
- QH_2__simple_molecule_mitochondrial matrix: symbol sa220; levels 0-1; CHEBI:17976
- Cyt C_mitochondrial matrix: symbol sa253; levels 0-1; UniProt P99999 CYCS
- QH_2__simple_molecule_mitochondrial matrix: symbol sa255; levels 0-1; fixed; CHEBI:17976
- superoxide_simple_molecule: symbol sa354; levels 0-1; CHEBI:1842
- H_2_O_2__simple_molecule: symbol sa355; levels 0-1; CHEBI:16240
- H_2_O_simple_molecule: symbol sa356; levels 0-1; CHEBI:15377
- SOD2: symbol sa358; levels 0-1; UniProt P04179 SOD2
- ROS_simple_molecule: symbol sa362; levels 0-1
- HO_simple_molecule: symbol sa363; levels 0-1
- hydroxide_simple_molecule: symbol sa364; levels 0-1; CHEBI:16234
- Fe2+_ion: symbol sa365; levels 0-1; CHEBI:29033
- Fe3+_ion: symbol sa366; levels 0-1; CHEBI:29034
- SOD1: symbol sa372; levels 0-1; fixed; UniProt P00441 SOD1
- GPX1: symbol sa378; levels 0-1; fixed; UniProt P07203 GPX1
- GPX4: symbol sa379; levels 0-1; fixed; UniProt P36969 GPX4
- glutathione disulfide_simple_molecule: symbol sa380; levels 0-1; CHEBI:58297
- glutathione_simple_molecule: symbol sa381; levels 0-1; CHEBI:16856
- NADPH_simple_molecule: symbol sa382; levels 0-1; fixed; CHEBI:16474
- NADP(+)_simple_molecule: symbol sa383; levels 0-1; CHEBI:18009
- GSR: symbol sa384; levels 0-1; fixed; UniProt P00390 GSR
- CAT: symbol sa385; levels 0-1; fixed; UniProt P04040 CAT
- TXN2: symbol sa391; levels 0-1; UniProt Q99757 TXN2
- TXNRD2: symbol sa393; levels 0-1; fixed; UniProt Q9NNW7 TXNRD2
- paraquat_simple_molecule: symbol sa397; levels 0-1; CHEBI:34905
- mt mRNA_rna: symbol sa459; levels 0-1; CHEBI:33699
- TFAM: symbol sa460; levels 0-1; fixed; UniProt Q00059 TFAM
- mt DNA damage_phenotype: symbol sa461; levels 0-1; fixed
- mt DNA replication_phenotype: symbol sa463; levels 0-1
- Nsp8: symbol sa494; levels 0-1; fixed
- Orf9c: symbol sa498; levels 0-1; fixed
- Nsp7: symbol sa499; levels 0-1; fixed
- TCA_phenotype: symbol sa500; levels 0-1; fixed
- mt DNA_gene: symbol sa652; levels 0-1; GO:0000262
- damaged mt DNA_gene: symbol sa653; levels 0-1
- NDUFB9: symbol sa661; levels 0-1
- NDUFA1: symbol sa665; levels 0-1
- ECSIT: symbol sa667; levels 0-1
- ACAD9: symbol sa668; levels 0-1
- NDUFAF7: symbol sa669; levels 0-1
- precursor protein N-terminus binding: symbol sa690; levels 0-1; GO:0047485
- Orf9b: symbol sa691; levels 0-1; fixed
- TRMT1: symbol sa692; levels 0-1; fixed
- Nsp5: symbol sa693; levels 0-1; fixed
- Nsp4: symbol sa695; levels 0-1; fixed
- TIMM29: symbol sa700; levels 0-1; fixed
- ATP5MG: symbol sa710; levels 0-1; fixed
- Nsp6: symbol sa713; levels 0-1; fixed

Logical rules
- Complex 1_complex: level 1 if sa665 = 1 and sa661 = 1 and csa98 = 1 and csa44 = 1 or sa2 = 1 and csa20 = 1; otherwise 0
   inputs: NDUFA1 (activates), NDUFB9 (activates), mtDNA encoded OXPHOS units_complex_mitochondrial matrix (csa98) (activates), OXPHOS factors_complex (activates), NADH_simple_molecule (activates), Complex 1_complex (activates)
   PMID 23149385, PMID 30030361, PMID 19355884
- mtDNA encoded OXPHOS units_complex_mitochondrial matrix (csa60): level 1 if (csa58 = 1 or csa51 = 1 or csa90 = 1) and sa459 = 1; otherwise 0
   inputs: mt mRNA_rna (activates), Mt translation_complex (activates), Mt ribosomal proteins_complex (activates), Nsp8-affected Mt ribosomal proteins_complex (activates)
   PMID 23149385
- OXPHOS factors_complex: level 1 if sa668 = 1 and sa667 = 1 and sa669 = 1; otherwise 0
   inputs: ACAD9 (activates), ECSIT (activates), NDUFAF7 (activates)
   PMID 30030361, PMID 23149385
- complex 2_complex_mitochondrial matrix (csa24): level 1 if sa205 = 1 or csa44 = 1 or csa84 = 1 and sa219 = 1 and csa20 = 1; otherwise 0
   inputs: SIRT3 (activates), OXPHOS factors_complex (activates), complex 2_complex_mitochondrial matrix (csa84) (activates), Q_simple_molecule_mitochondrial matrix (sa219) (activates), Complex 1_complex (activates)
   PMID 25991374
- complex 3_complex: level 1 if csa103 = 1 and csa44 = 1 or csa20 = 1 and sa219 = 1; otherwise 0
   inputs: mtDNA encoded OXPHOS units_complex_mitochondrial matrix (csa103) (activates), OXPHOS factors_complex (activates), Complex 1_complex (activates), Q_simple_molecule_mitochondrial matrix (sa219) (activates)
   PMID 23149385, PMID 30030361
- complex 2_complex_mitochondrial matrix (csa84): level 1 if csa24 = 1 and sa500 = 1; otherwise 0
   inputs: complex 2_complex_mitochondrial matrix (csa24) (activates), TCA_phenotype (activates)
   PMID 31082116
- ATP Synthase_complex: level 1 if sa18 = 1 or sa18 = 1 or sa18 = 1 or sa710 = 1 and sa713 = 0; otherwise 0
   inputs: H+_ion_mitochondrion (activates), ATP5MG (activates), Nsp6 (inhibits)
   PMID 31115493
- complex 4_complex: level 1 if csa103 = 1 and csa44 = 1 or csa34 = 1 and sa253 = 1; otherwise 0
   inputs: mtDNA encoded OXPHOS units_complex_mitochondrial matrix (csa103) (activates), OXPHOS factors_complex (activates), complex 3_complex (activates), Cyt C_mitochondrial matrix (sa253) (activates)
   PMID 30030361, PMID 23149385
- paraquat dication_complex: level 1 if sa397 = 1 and sa24 = 1; otherwise 0
   inputs: paraquat_simple_molecule (activates), O_2__simple_molecule (activates)
   PMID 26336579
- MT tRNAs_complex: level 1 if (csa53 = 1 or sa692 = 1) and sa652 = 1; otherwise 0
   inputs: mt DNA_gene (activates), Mt-tRNA synthetase_complex (activates), TRMT1 (activates)
   PMID 23149385
- Nsp8-affected Mt ribosomal proteins_complex: level 1 if sa494 = 0; otherwise 0
   inputs: Nsp8 (inhibits)
- TIM22 complex_complex: level 1 if sa700 = 1 and sa695 = 0; otherwise 0
   inputs: TIMM29 (activates), Nsp4 (inhibits)
- TIM9-TIM10 complex_complex: level 1 if sa695 = 0; otherwise 0
   inputs: Nsp4 (inhibits)
- NAD+_simple_molecule: level 1 if sa2 = 1 and csa20 = 1; otherwise 0
   inputs: NADH_simple_molecule (activates), Complex 1_complex (activates)
   PMID 19355884
- Q_simple_molecule_mitochondrial matrix (sa6): level 1 if sa24 = 1 and sa13 = 1 and sa19 = 1 and sa255 = 1 and csa34 = 1; otherwise 0
   inputs: O_2__simple_molecule (activates), Cyt C_mitochondrial matrix (sa13) (activates), H+_ion_mitochondrial matrix (activates), QH_2__simple_molecule_mitochondrial matrix (sa255) (activates), complex 3_complex (activates)
   PMID 25991374
- H+_ion_mitochondrion: level 1 if sa19 = 1 and csa20 = 1 or sa24 = 1 and sa13 = 1 and sa19 = 1 and sa255 = 1 and csa34 = 1 or csa34 = 1; otherwise 0
   inputs: H+_ion_mitochondrial matrix (activates), Complex 1_complex (activates), O_2__simple_molecule (activates), Cyt C_mitochondrial matrix (sa13) (activates), QH_2__simple_molecule_mitochondrial matrix (sa255) (activates), complex 3_complex (activates)
   PMID 29464561, PMID 25991374, PMID 31115493
- H+_ion_mitochondrial matrix: level 1 if csa47 = 1 or sa355 = 1 and sa364 = 1 or sa2 = 1 and csa20 = 1 or sa354 = 1 and sa366 = 1; otherwise 0
   inputs: ATP Synthase_complex (activates), H_2_O_2__simple_molecule (activates), hydroxide_simple_molecule (activates), NADH_simple_molecule (activates), Complex 1_complex (activates), superoxide_simple_molecule (activates), Fe3+_ion (activates)
   PMID 26071769, PMID 19355884, PMID 26071769
- O^_2-_endsuper__simple_molecule: level 1 if sa24 = 1 and sa13 = 1 and sa19 = 1 and sa255 = 1 and csa34 = 1; otherwise 0
   inputs: O_2__simple_molecule (activates), Cyt C_mitochondrial matrix (sa13) (activates), H+_ion_mitochondrial matrix (activates), QH_2__simple_molecule_mitochondrial matrix (sa255) (activates), complex 3_complex (activates)
   PMID 25991374
- O_2__simple_molecule: level 1 if sa354 = 1 and sa366 = 1; otherwise 0
   inputs: superoxide_simple_molecule (activates), Fe3+_ion (activates)
   PMID 26071769
- ATP_simple_molecule: level 1 if (csa47 = 1 or sa19 = 1) and sa30 = 1 and sa32 = 1; otherwise 0
   inputs: ADP_simple_molecule (activates), Pi_simple_molecule (activates), ATP Synthase_complex (activates), H+_ion_mitochondrial matrix (activates)
   PMID 25991374
- QH_2__simple_molecule_mitochondrial matrix (sa220): level 1 if csa84 = 1 and sa219 = 1 and csa20 = 1; otherwise 0
   inputs: complex 2_complex_mitochondrial matrix (csa84) (activates), Q_simple_molecule_mitochondrial matrix (sa219) (activates), Complex 1_complex (activates)
   PMID 25991374
- Cyt C_mitochondrial matrix (sa253): level 1 if sa24 = 1 and sa13 = 1 and sa19 = 1 and sa255 = 1 and csa34 = 1; otherwise 0
   inputs: O_2__simple_molecule (activates), Cyt C_mitochondrial matrix (sa13) (activates), H+_ion_mitochondrial matrix (activates), QH_2__simple_molecule_mitochondrial matrix (sa255) (activates), complex 3_complex (activates)
   PMID 25991374
- superoxide_simple_molecule: level 1 if sa355 = 1 and sa364 = 1 or sa24 = 1 or sa24 = 1 or sa397 = 1 and sa24 = 1; otherwise 0
   inputs: H_2_O_2__simple_molecule (activates), hydroxide_simple_molecule (activates), O_2__simple_molecule (activates), paraquat_simple_molecule (activates)
   PMID 26071769, PMID 26071769, PMID 26071769, PMID 26336579
- H_2_O_2__simple_molecule: level 1 if sa354 = 1 and sa19 = 1 and sa372 = 1 or sa354 = 1 and sa19 = 1 and sa358 = 1; otherwise 0
   inputs: superoxide_simple_molecule (activates), H+_ion_mitochondrial matrix (activates), SOD1 (activates), SOD2 (activates)
   PMID 26071769, PMID 26071769
- H_2_O_simple_molecule: level 1 if sa355 = 1 and sa391 = 1 and csa97 = 1 or (sa379 = 1 or sa378 = 1) and sa355 = 1 and sa381 = 1 or sa355 = 1 and sa385 = 1 or sa355 = 1 and sa364 = 1; otherwise 0
   inputs: H_2_O_2__simple_molecule (activates), TXN2 (activates), PRDX_complex (activates), glutathione_simple_molecule (activates), GPX4 (activates), GPX1 (activates), CAT (activates), hydroxide_simple_molecule (activates)
   PMID 26071769, PMID 26071769, PMID 29464561, PMID 26071769
- SOD2: level 1 if sa205 = 1; otherwise 0
   inputs: SIRT3 (activates)
   PMID 26071769
- ROS_simple_molecule: level 1 if sa354 = 1 or sa354 = 1 or sa364 = 1 or sa355 = 1; otherwise 0
   inputs: superoxide_simple_molecule (activates), hydroxide_simple_molecule (activates), H_2_O_2__simple_molecule (activates)
   PMID 26071769, PMID 26071769, PMID 26071769, PMID 26071769
- HO_simple_molecule: level 1 if sa355 = 1 and sa365 = 1 or sa364 = 1 and sa365 = 1; otherwise 0
   inputs: H_2_O_2__simple_molecule (activates), Fe2+_ion (activates), hydroxide_simple_molecule (activates)
   PMID 26071769, PMID 26071769
- hydroxide_simple_molecule: level 1 if sa355 = 1 and sa365 = 1; otherwise 0
   inputs: H_2_O_2__simple_molecule (activates), Fe2+_ion (activates)
   PMID 26071769
- Fe2+_ion: level 1 if sa354 = 1 and sa366 = 1; otherwise 0
   inputs: superoxide_simple_molecule (activates), Fe3+_ion (activates)
   PMID 26071769
- Fe3+_ion: level 1 if sa355 = 1 and sa365 = 1 or sa364 = 1 and sa365 = 1; otherwise 0
   inputs: H_2_O_2__simple_molecule (activates), Fe2+_ion (activates), hydroxide_simple_molecule (activates)
   PMID 26071769, PMID 26071769
- glutathione disulfide_simple_molecule: level 1 if (sa379 = 1 or sa378 = 1) and sa355 = 1 and sa381 = 1; otherwise 0
   inputs: H_2_O_2__simple_molecule (activates), glutathione_simple_molecule (activates), GPX4 (activates), GPX1 (activates)
   PMID 26071769
- glutathione_simple_molecule: level 1 if sa380 = 1 and sa382 = 1 and sa384 = 1; otherwise 0
   inputs: glutathione disulfide_simple_molecule (activates), NADPH_simple_molecule (activates), GSR (activates)
   PMID 26071769
- NADP(+)_simple_molecule: level 1 if sa380 = 1 and sa382 = 1 and sa384 = 1 or sa391 = 1 and sa382 = 1 and sa393 = 1; otherwise 0
   inputs: glutathione disulfide_simple_molecule (activates), NADPH_simple_molecule (activates), GSR (activates), TXN2 (activates), TXNRD2 (activates)
   PMID 26071769, PMID 12032145
- TXN2: level 1 if sa355 = 1 and sa391 = 1 and csa97 = 1 or sa391 = 1 and sa382 = 1 and sa393 = 1; otherwise 0
   inputs: H_2_O_2__simple_molecule (activates), TXN2 (activates), PRDX_complex (activates), NADPH_simple_molecule (activates), TXNRD2 (activates)
   PMID 26071769, PMID 12032145
- paraquat_simple_molecule: level 1 if (csa20 = 1 or sa354 = 1) and csa50 = 1; otherwise 0
   inputs: paraquat dication_complex (activates), Complex 1_complex (activates), superoxide_simple_molecule (activates)
   PMID 26336579, PMID 18039652
- mt mRNA_rna: level 1 if (sa460 = 1 or csa56 = 1) and sa652 = 1 and sa653 = 0; otherwise 0
   inputs: mt DNA_gene (activates), TFAM (activates), MT transcription_complex (activates), damaged mt DNA_gene (inhibits)
   PMID 23149385
- mt DNA replication_phenotype: level 1 if sa460 = 1 or csa57 = 1 or csa52 = 1; otherwise 0
   inputs: TFAM (activates), Mt replication_complex (activates), Mt-dNTP pool_complex (activates)
   PMID 23149385, PMID 23149385, PMID 23149385
- mt DNA_gene: level 1 if sa463 = 1 and sa461 = 0 or (sa460 = 1 or csa54 = 1 or csa52 = 1) and sa653 = 1; otherwise 0
   inputs: mt DNA damage_phenotype (inhibits), mt DNA replication_phenotype (activates), damaged mt DNA_gene (activates), TFAM (activates), Mt-DNA repair_complex (activates), Mt-dNTP pool_complex (activates)
   PMID 23149385, PMID 23149385
- damaged mt DNA_gene: level 1 if sa652 = 1 and sa461 = 1; otherwise 0
   inputs: mt DNA_gene (activates), mt DNA damage_phenotype (activates)
   PMID 23149385
- NDUFB9: level 1 if sa498 = 0; otherwise 0
   inputs: Orf9c (inhibits)
- NDUFA1: level 1 if sa498 = 0; otherwise 0
   inputs: Orf9c (inhibits)
- ECSIT: level 1 if sa498 = 0; otherwise 0
   inputs: Orf9c (inhibits)
- ACAD9: level 1 if sa498 = 0; otherwise 0
   inputs: Orf9c (inhibits)
- NDUFAF7: level 1 if sa499 = 0; otherwise 0
   inputs: Nsp7 (inhibits)
- precursor protein N-terminus binding: level 1 if (csa92 = 1 or csa93 = 1 or csa94 = 1 or csa95 = 1) and sa691 = 0; otherwise 0
   inputs: TOM complex_complex (activates), TIM22 complex_complex (activates), Orf9b (inhibits), TIM23 complex_complex (activates), TIM9-TIM10 complex_complex (activates)